MNXR200967: reaction in the MetaNetX namespace

Reaction: a 1-acyl-sn-glycero-3-phosphocholine + a 1,2-diacyl-sn-glycero-3-phospho-(1'-sn-glycerol) = a 1,2-diacyl-sn-glycero-3-phosphocholine + 1-acyl-sn-glycero-3-phospho-(1'-sn-glycerol)
Not balanced or not checked.

The same reaction in each source database:
- Rhea 67676: a 1,2-diacyl-sn-glycero-3-phospho-(1'-sn-glycerol) + a 1-acyl-sn-glycero-3-phosphocholine = 1-acyl-sn-glycero-3-phospho-(1'-sn-glycerol) + a 1,2-diacyl-sn-glycero-3-phosphocholine
